Wg Pathway of Drosophila Signalling Pathways (SBML model, repository sybila/biodivine-boolean-models)

Publication: PMID 23868318

A limited number of signalling pathways are involved in the specification of cell fate during the development of all animals. Several of these pathways were originally identified in Drosophila. To clarify their roles, and possible cross-talk, we have built a logical model for the nine key signalling pathways recurrently used in metazoan development. In each case, we considered the associated ligands, receptors, signal transducers, modulators, and transcription factors reported in the literature. Implemented using the logical modelling software GINsim, the resulting models qualitatively recapitulate the main characteristics of each pathway, in wild type as well as in various mutant situations (e.g. loss-of-function or gain-of-function). These models constitute pluggable modules that can be used to assemble comprehensive models of complex developmental processes. Moreover, these models of Drosophila pathways could serve as scaffolds for more complicated models of orthologous mammalian pathways. Comprehensive model annotations and GINsim files are provided for each of the nine considered pathways.

Compartments: extracellular; cytosol

Species
- Wg: symbol S_1; in extracellular; fixed. Wingless UniProt ID: P09615 Gene Name: wg Gene ID: 34009
- Boca: symbol S_5; in extracellular; fixed. LDLR chaperone boca UniProt ID: Q8T9B6
- Slmb: symbol S_6; in extracellular; fixed. F-box protein Supernumary limbs (SLMB) UniProt ID: Q9VDE3 Gene Name: slmb Gene ID: 42504
- Nej: symbol S_7; in extracellular; fixed. Protein Nejire (NEJ) UniProt ID: Q0ZIL3 Gene Name: nej Gene ID: 43856
- Gro: symbol S_8; in extracellular; fixed. Groucho (Gro) UniProt ID: P16371 Gene Name: Gro Gene ID: 43162
- Wf: symbol S_9; in extracellular; fixed. Wingful or Notum (Wf) UniProt ID: Q9VUX3 Gene Name: Notum Gene ID: 39751
- Hyx: symbol S_11; in extracellular; fixed. Hyrax (HYX) UniProt ID: Q9VHI1 Gene Name: hyx Gene ID: 41086
- Nkd: symbol S_12; in extracellular; fixed. Naked cuticle (Nkd) UniProt ID: P30974 Gene Name: nkd Gene ID: 44843
- Pygo: symbol S_13; in extracellular; fixed. Protein Pygopus (PYGO) UniProt ID: Q9V9W8 Gene Name: pygo Gene ID: 43718
- Proteasome: symbol S_14; in extracellular; fixed. Proteasome protein complex
- Ttv: symbol S_16; in extracellular; fixed. Tout-velu (TTV), a heparan sulphate copolymerase UniProt ID: Q9V730 Gene Name: ttv
- CK1alpha: symbol S_22; in extracellular; fixed. Casein kinase I alpha UniProt ID: P54367
- Hipk: symbol S_23; in extracellular; fixed. homeodomain interacting protein kinase (HIPk) UniProt ID: Q9W0Q1 Gene Name: hipk
- Lgs: symbol S_26; in extracellular; fixed. Legless Protein BCL9 homolog (LGS) UniProt ID: Q961D9
- Fz: symbol S_2; in cytosol; initial 0; levels 0-1. Frizzled (Fz) UniProt ID: Q24760 Gene Name: fz Gene ID: 45307
- Targets: symbol S_3; in cytosol; initial 0; levels 0-1. Target nodes from the paper [1]
- APC: symbol S_4; in cytosol; initial 0; levels 0-1. Adenomatous Polyposis Coli (APC) UniProt ID: Q9Y1T2 Gene Name: Apc Gene ID: 1178
- Dsh: symbol S_10; in cytosol; initial 0; levels 0-1. cytoplasmic protein Dishevelled (DSH) UniProt ID: P51140 Gene Name: dsh
- Pan: symbol S_15; in cytosol; initial 0; levels 0-1. Protein Pangolin (PAN) UniProt ID: Q8IMA8 Gene Name: pan Gene ID: 43769
- Nemo: symbol S_17; in cytosol; initial 0; levels 0-1. NF-kappa-B essential modulator (nemo) UniProt ID: Q9GYV5
- Axin: symbol S_18; in cytosol; initial 0; levels 0-1. Axis inhibition protein (Axin) UniProt ID: Q9V407 Gene Name: Axn Gene ID: 43565
- Dally: symbol S_19; in cytosol; initial 0; levels 0-1. Division Abnormally Delayed proteglycans UniProt ID: Q966V5
- Arm: symbol S_20; in cytosol; initial 0; levels 0-1. Armadillo segment polarity protein (Arm) UniProt ID: P18824
- Dlp: symbol S_21; in cytosol; initial 0; levels 0-1. Dally-like proteoglycans (DLP) UniProt ID: Q9GPL5 Gene Name: dlp Gene I
- Sgg: symbol S_24; in cytosol; initial 0; levels 0-1. Protein Kinase Shaggy (Sgg) UniProt ID: Q6A4W4 Gene Name: Sgg Gene ID: 31248
- Arr: symbol S_25; in cytosol; initial 0; levels 0-1. Arrow (Arr) UniProt ID: A1Z9D7 Gene Name: arr Gene ID: 44279

Logical rules
- Fz: level 1 if S_1 = 1 and S_5 = 1; otherwise 0
   inputs: Wg (activates), Boca (activates)
   Wg positively regulates Fz [1, 2]. Boca positively regulates Fz [1, 3, 4, 5, 6, 7].
- Targets: level 1 if S_13 = 1 and S_11 = 1 and S_7 = 1 and S_15 = 1 and S_26 = 1 and not (S_8 = 1); otherwise 0
   inputs: Pygo (activates), Gro (inhibits), Hyx (activates), Nej (activates), Pan (activates), Lgs (activates)
   Hyx activates Targets [1, 2]. Lgs activates Targets [1, 3, 4, 5, 6]. Nej activates Targets [1]. Pan activates Targets [1]. Pygo activates Targets [1]. Gro inhibits Targets [1]
- APC: level 1 if not (S_10 = 1); otherwise 0
   inputs: Dsh (inhibits)
   Dsh inhibits APC [1]
- Dsh: level 1 if S_2 = 1 and not (S_12 = 1) or S_25 = 1 and not (S_12 = 1); otherwise 0
   inputs: Arr (activates), Nkd (inhibits), Fz (activates)
   Arr activates Dsh [1]. Fz activates Dsh [1, 2]. Nkd inhibits Dsh [1, 3].
- Pan: level 1 if S_20 = 1 and not (S_17 = 1); otherwise 0
   inputs: Arm (activates), Nemo (inhibits)
   Arm activates Pan [1]. Nemo inactives Pan [1].
- Nemo: level 1 if S_15 = 1; otherwise 0
   inputs: Pan (activates)
   Pan inhibits Nemo [1]
- Axin: level 1 if not (S_10 = 1); otherwise 0
   inputs: Dsh (inhibits)
   Dsh inhibits Axin [1, 2, 3].
- Dally: level 1 if S_16 = 1 and not (S_9 = 1); otherwise 0
   inputs: Wf (inhibits), Ttv (activates)
   Ttv activates Dally [1, 2, 3, 4]. Wf inhibits Dally [1, 5, 6, 7].
- Arm: level 1 if S_23 = 1 and S_22 = 1 and not (S_24 = 1 and S_4 = 1 and S_6 = 1 and S_18 = 1 and S_14 = 1); otherwise 0
   inputs: Sgg (inhibits), APC (activates), Slmb (activates), Hipk (activates), CK1alpha (activates), Axin (activates), Proteasome (activates)
   CK1alpha activates Arm [1, 4, 5]. Hipk activates Arm [1, 6, 7]. Slmb inhibits Arm [1]. Sgg inhibits Arm [1, 2]. APC inhibits Arm [1, 2]. Axin inhibits Arm [1, 3]. Proteasome inhibits Arm [1, 2, 3].
- Dlp: level 1 if S_16 = 1 and not (S_9 = 1); otherwise 0
   inputs: Wf (inhibits), Ttv (activates)
   Ttv activates dlp [1, 2, 3, 4]. Wf inhibits Dlp [1, 5, 6, 7].
- Sgg: level 1 if not (S_10 = 1); otherwise 0
   inputs: Dsh (inhibits)
   Dsh inhibits Sgg [1]
- Arr: level 1 if S_1 = 1; otherwise 0
   inputs: Wg (activates)
   Wg activates Arr [1, 2, 3, 4]